MNXR197386: R07076

Reaction: 4-Bromophenol-2,3-epoxide = 4-Bromocatechol
Mass and charge balanced.
Compounds:
- 4-Bromophenol-2,3-epoxide (MNXM1370792; seedM:cpd10542), C6H5BrO2, charge 0, SMILES O=C1CC=C(Br)C2OC12
- 4-Bromocatechol (MNXM5540; chebi:34388), C6H5BrO2, charge 0, SMILES OC1=C(O)C=C(Br)C=C1

The same reaction in each source database:
- ModelSEED rxn04879 (R07076): H+ + 4-Bromophenol-2,3-epoxide = 4-Bromocatechol
